Organism: Paramagnetospirillum magneticum (strain ATCC 700264 / AMB-1) (Magnetospirillum magneticum)

Sub-pathway: L-tryptophan from chorismate
Step 2 of 5: Anthranilate phosphoribosyltransferase, gene trpD (amb2862), UniProt Q2W3A9, EC 2.4.2.18
  N-(5-phospho-beta-D-ribosyl)anthranilate + diphosphate = 5-phospho-alpha-D-ribose 1-diphosphate + anthranilate [RHEA:11768]
  Cofactors: Mg(2+)
  Evidence for the pathway: by sequence model
Step 3 of 5: N-(5'-phosphoribosyl)anthranilate isomerase, gene trpF (amb4001), UniProt Q2W020, EC 5.3.1.24
  N-(5-phospho-beta-D-ribosyl)anthranilate = 1-(2-carboxyphenylamino)-1-deoxy-D-ribulose 5-phosphate [RHEA:21540]
  Evidence for the pathway: by sequence model
Step 5 of 5: Tryptophan synthase alpha chain, gene trpA (amb4011), UniProt Q2W010, EC 4.2.1.20
  (1S,2R)-1-C-(indol-3-yl)glycerol 3-phosphate + L-serine = D-glyceraldehyde 3-phosphate + L-tryptophan + H2O [RHEA:10532]
  Function: The alpha subunit is responsible for the aldol cleavage of indoleglycerol phosphate to indole and glyceraldehyde 3-phosphate.
  Evidence for the pathway: by sequence model

Pathway: L-tryptophan biosynthesis (amino-acid biosynthesis) in Paramagnetospirillum magneticum (strain ATCC 700264 / AMB-1) (Magnetospirillum magneticum).
